# S-adenosyl-L-methionine:caffeoyl-CoA 3-O-methyltransferase
KEGG reaction R01942

Equation:
S-Adenosyl-L-methionine + Caffeoyl-CoA <=> S-Adenosyl-L-homocysteine + Feruloyl-CoA

Compounds:
* S-Adenosyl-L-methionine (C00019, C15H22N6O5S)
* S-Adenosyl-L-homocysteine (C00021, C14H20N6O5S)
* Caffeoyl-CoA (C00323, C30H42N7O19P3S)
* Feruloyl-CoA (C00406, C31H44N7O19P3S)

Substrate-product pairs:
* S-Adenosyl-L-methionine / S-Adenosyl-L-homocysteine (RC00003)
* Caffeoyl-CoA / Feruloyl-CoA (RC00392)

Pathways:
* Phenylpropanoid biosynthesis (map00940)
* Flavonoid biosynthesis (map00941)
* Stilbenoid, diarylheptanoid and gingerol biosynthesis (map00945)
* Metabolic pathways (map01100)
* Biosynthesis of secondary metabolites (map01110)

Modules:
* Monolignol biosynthesis, phenylalanine/tyrosine => monolignol (M00039)

Enzymes:
* caffeoyl-CoA O-methyltransferase (EC 2.1.1.104)

Orthologs:
* caffeoyl-CoA O-methyltransferase (K00588): Arabidopsis AT1G24735, CCOAMT, AT4G26220, CCoAOMT1

Cross-references:
* RHEA: 16928
